# hsa-miR-3681-3p

Organism: Mus musculus
Source: miRTarBase
Content: experimentally tested microRNA to target interactions; genes are those of the organism named

Weak evidence from HITS-CLIP聽, PMID 24038734 (1):
Pde3a
